Organism: Geodermatophilus obscurus (strain ATCC 25078 / DSM 43160 / JCM 3152 / CCUG 61914 / KCC A-0152 / KCTC 9177 / NBRC 13315 / NRRL B-3577 / G-20)

Member: Phosphoenolpyruvate guanylyltransferase, gene fbiD (Gobs_4049), UniProt D2SEH8, EC 2.7.7.105
  phosphoenolpyruvate + GTP + H(+) = enolpyruvoyl-2-diphospho-5'-guanosine + diphosphate [RHEA:30519]
  Evidence for the pathway: by sequence model

Pathway: coenzyme F420 biosynthesis (cofactor biosynthesis) in Geodermatophilus obscurus (strain ATCC 25078 / DSM 43160 / JCM 3152 / CCUG 61914 / KCC A-0152 / KCTC 9177 / NBRC 13315 / NRRL B-3577 / G-20).
